taurolithocholate (Homo sapiens): relations recorded in Recon X
The pairs below are inferred automatically from reactions and complexes. Any citations are for those, not for the pair itself.

taurolithocholate is produced from lithocholate [PMID 11980911]; taurine [PMID 11980911].
taurolithocholate is used to produce ATP(4-) [PMID 11980911]; lithocholate [PMID 11980911]; taurine [PMID 11980911].
taurolithocholate reacts with Diphosphate [PMID 11980911]; adenosine 5'-monophosphate [PMID 11980911]; coenzyme A(4-) [PMID 11980911].